Pathway figure: Mechanism of myosin II–mediated release of microparticles from endothelial cells activated by antiB2GPI antibodies
Paper: Anti-β2GPI antibodies stimulate endothelial cell microparticle release via a nonmuscle myosin II motor protein-dependent pathway. Venkaiah Betapudi, et al. Blood. 2013 Nov 28;122(23):3808-3817. PMC3843239, F7
Candidate Homo sapiens genes, from OCR of the figure and alias matching: MYD88, RHO, IRAK1, IRAK4, TRAF6

Caption: Mechanism of myosin II–mediated release of microparticles from endothelial cells activated by anti-β2GPI antibodies. In this diagram, crosslinking of β2GPI bound to a cell surface receptor (ie, annexin A2) leads to activation of intracellular signaling, including the TLR4–NF-κB pathway. ERK 1/2 and ROCK are also activated, though the pathways leading to activation of these kinases have not been clearly defined. We propose that ERK mediates activation of MLCK and that MLCK and ROCK mediate phosphorylation of RLC on T18/S19; activation by both MLCK and ROCK may be needed to achieve sufficient RLC phosphorylation to trigger subsequent events. Phosphorylated RLC causes the myosin heavy chain to unfold and bind actin, leading to submembranous actin-myosin assembly. Submembranous contractile forces promote budding of microparticles from the endothelial cell surface membrane. Y-27632, ML-7, and blebbistatin inhibit various steps in this pathway, impairing microparticle release. However, the expression of cell surface E-selectin is not impaired by these inhibitors.
